Pathway figure: Damage-Associated Molecular Patterns Modulation by microRNA: Relevance on Immunogenic Cell Death and Cancer Treatment Outcome
Paper: Damage-Associated Molecular Patterns Modulation by microRNA: Relevance on Immunogenic Cell Death and Cancer Treatment Outcome. María Julia Lamberti, et al. Cancers (Basel). 2021 Jun;13(11):2566. PMC8197279, F2
Possible Homo sapiens genes, matched automatically to the figure's text: HMGB1, MIR4498, MIR325, SCAP

Caption: Immunogenic Cell Death-hallmarks targeted by miRNAs. The miRNA processing pathway initiates with the transcription of the primary miRNA (pri-miRNA) and its cleavage to generate the pre-miRNA. Then, pre-miRNA is exported from the nucleus to the cytoplasm, where it is cleaved to its mature miRNA. The functional strand of the mature miRNA has the major role to silence target mRNAs through different mechanisms. In this review, we summarize miRNAs that target well-known Immunogenic Cell Death-associated DAMPs, such as calreticulin (CRT), HMGB1, and Hsps (Hsp70, Hsp90).
